Caption: Metabolites and genes associated with the flavonoid and anthocyanin biosynthesis pathways were analyzed using metabolomic and transcriptomic approaches. Heat maps of differentially expressed genes (DEGs) in transcripts in flavonoid and anthocyanin biosynthesis. CHS, chalcone synthase; CHI, chalcone isomerase; F3H, naringenin 3-dioxygenase; FLS, flavonoid 3’-monooxygenase; DFR, dihydroflavonol 4-reductase; ANS, anthocyanidin synthase; UFGT, UDP glucose-flavonoid 3–0-glucosyltransferase. Differential metabolites associated with anthocyanin synthesis are represented in the red box under the dark (CK), visible light and UV-B radiation treatments
Paper: Metabolome and transcriptome profiling provide insights into green apple peel reveals light- and UV-B-responsive pathway in anthocyanins accumulation. Ruirui Ding, et al. BMC Plant Biol. 2021;21:351. PMC8305501, F6
Pathway figure: Metabolome and transcriptome profiling provide insights into green apple peel reveals light- and UV-B-responsive pathway in anthocyanins accumulation
